phenylalanylglycine
Homo sapiens, Comparative Toxicogenomics Database, MeSH C040500

Effects on cell and tissue processes:
- [sodium arsenite affects amino acid metabolic process] which results in decreased abundance of phenylalanylglycine, in Hep G2 Cells (PMID 38734222)
